Curated chemical-gene interactions, Comparative Toxicogenomics Database
Organism: Gallus gallus

The compound results in increased expression of mRNA:
- GDPD5 (PMID 16195461)

Compound: Vitamin A (MeSH D014801)
